# D-arabinan exo beta-(1,2)-arabinofuranosidase (non-reducing end)
EC 3.2.1.224
Class: Hydrolases > Glycosylases > Glycosidases, i.e. enzymes that hydrolyse O- and S-glycosyl compounds
Systematic name: beta-D-arabinofuranoside non-reducing end beta-D-arabinofuranosidase (configuration-retaining)
Also called: exo-beta-D-arabinofuranosidase; ExoMA2

[Reaction]
* Hydrolysis of terminal non-reducing beta-D-arabinofuranoside residues in D-arabinans

[Comment]
* The enzyme, characterized from the bacterium Microbacterium arabinogalactanolyticum, hydrolyses beta-D-arabinofuranosides from the non-reducing terminal of D-arabinan core structure of lipoarabinomannan and arabinogalactan of mycobacterial cell wall. cf. EC 3.2.1.55, non-reducing end alpha-L-arabinofuranosidase; EC 3.2.1.185, non-reducing end beta-L-arabinofuranosidase; EC 3.2.1.225, D-arabinan exo alpha-(1,3)/(1,5)-arabinofuranosidase (non-reducing end); and EC 3.2.1.226, D-arabinan endo alpha-(1,5)-arabinofuranosidase.

[Orthologs]
* D-arabinan exo beta-(1,2)-arabinofuranosidase (non-reducing end) (exoMA2, K27493)

[History]
* EC 3.2.1.224 created 2024

[References]
* Shimokawa M et al. Identification and characterization of endo-alpha-, exo-alpha-, and exo-beta-D-arabinofuranosidases degrading lipoarabinomannan and arabinogalactan of mycobacteria. Nat Commun 14:5803 (2023) PMID:37726269
